C1x-C1y:*-O1a:C1x+C2x-C1x+C2x
KEGG reaction class RC01963 (atom-type changes at the reaction centre, the different atoms and the matched atoms)

Substrate-product pairs
* alpha-Carotene / alpha-Cryptoxanthin
* Zeinoxanthin / Lutein
* Vetispiradiene / Solavetivol

Reactions
* Zeinoxanthin + [Reduced NADPH---hemoprotein reductase] + Oxygen <=> Lutein + [Oxidized NADPH---hemoprotein reductase] + H2O (R07531)
* alpha-Carotene + [Reduced NADPH---hemoprotein reductase] + Oxygen <=> alpha-Cryptoxanthin + [Oxidized NADPH---hemoprotein reductase] + H2O (R07850)
* Vetispiradiene + [Reduced NADPH---hemoprotein reductase] + Oxygen <=> Solavetivol + [Oxidized NADPH---hemoprotein reductase] + H2O (R09576)

Pathways
* Carotenoid biosynthesis (rn00906)
* Sesquiterpenoid and triterpenoid biosynthesis (rn00909)
* Metabolic pathways (rn01100)
* Biosynthesis of secondary metabolites (rn01110)

Orthologs
* carotenoid epsilon hydroxylase [EC:1.14.14.158] (K09837)
* premnaspirodiene oxygenase [EC:1.14.14.151] (K15472)
